Organism: Homo sapiens
EC: 3.1.2.22, 3.1.1.93
Specific function: Catalyzes the deglucuronidation of mycophenolic acid acyl-glucuronide, a metabolite of the immunosuppressant drug mycophenolate.

Associated metabolites
Mycophenolic acid O-acyl-glucuronide; Water; Mycophenolic acid; D-Glucuronic acid

Gene Ontology
Biological process: proteolysis; glucuronoside catabolic process
Cellular component: cytosol; mitochondrion
Molecular function: serine-type peptidase activity; hydrolase activity, hydrolyzing O-glycosyl compounds

Protein: Mycophenolic acid acyl-glucuronide esterase, mitochondrial (gene ABHD10, UniProt Q9NUJ1, HMDBP11600, locus 3q13.2); also called Alpha/beta hydrolase domain-containing protein 10, Abhydrolase domain-containing protein 10